MNXR172510: type 2 galactoside alpha-(1,2)-fucosyltransferase

Reaction: alpha-L-Fucosyl-(1->2)-beta-D-galactosyl phenol + GDP = GDP-L-fucose + Phenyl-beta-D-galactopyranoside
Not balanced or not checked.
Compounds:
- alpha-L-Fucosyl-(1->2)-beta-D-galactosyl phenol (MNXM1099963; sabiorkM:30538)
- GDP (MNXM1103285; chebi:58189), C10H12N5O11P2, charge -3, SMILES NC1=NC2=C(N=CN2[C@@H]2O[C@H](COP(=O)([O-])OP(=O)([O-])[O-])[C@@H](O)[C@H]2O)C(=O)N1
- GDP-L-fucose (MNXM1364175; chebi:17009), C16H25N5O15P2, charge 0, SMILES C[C@@H]1OC(OP(=O)(O)OP(=O)(O)OC[C@H]2O[C@@H](N3C=NC4=C3N=C(N)NC4=O)[C@H](O)[C@@H]2O)[C@@H](O)[C@H](O)[C@@H]1O
- Phenyl-beta-D-galactopyranoside (MNXM731486; sabiorkM:24743), C12H16O6, charge 0, SMILES OCC1OC(OC2=CC=CC=C2)C(O)C(O)C1O
EC numbers: 2.4.1.344 (type 2 galactoside alpha-(1,2)-fucosyltransferase)

The same reaction in each source database:
- SABIO-RK 14675: GDP-L-fucose + Phenyl-beta-D-galactopyranoside = GDP + alpha-L-Fucosyl-(1->2)-beta-D-galactosyl phenol
